Bordbar2011_HumanErythrocyte_MetabolicNetwork (BioModels MODEL1106080000): Fructose and Mannose Metabolism
Organism: Homo sapiens
8 reactions and 22 genes.

- ATP + D-Mannose => ADP + H+ + D-Mannose 6-phosphate in the cytoplasm. hexokinase (D-mannose:ATP) (EC 2.7.1.1, 2.7.1.7), encoded by Hk1.1 or Hk1.3 or Hk1.4 or Hk1.2 or Hk1.5 or Hk3.1 or Flj22761.1 or Hk2.1.
- D-Mannose 6-phosphate <=> D-Fructose 6-phosphate in the cytoplasm. mannose-6-phosphate isomerase (EC 5.3.1.8), encoded by Mpi.1.
- ATP + D-Fructose 6-phosphate => ADP + D-Fructose 2,6-bisphosphate + H+ in the cytoplasm. 6-phosphofructo-2-kinase (EC 2.7.1.105), encoded by Pfkfb1.1 or Pfkfb4.1 or Pfkfb3.1 or Pfkfb2.1.
- D-Fructose 2,6-bisphosphate + H2O => D-Fructose 6-phosphate + Phosphate in the cytoplasm. Fructose-2,6-bisphosphate 2-phosphatase (EC 3.1.3.46), encoded by Pfkfb4.1 or Pfkfb1.1 or Pfkfb3.1 or Pfkfb2.1 or Fbp2.1 or Fbp1.1.
- D-Mannose 1-phosphate <=> D-Mannose 6-phosphate in the cytoplasm. phosphomannomutase (EC 5.4.2.8), encoded by PGM2 [Pgm2] or Pmm2.1.
- D-Glucose + H+ + NADPH => NADP+ + D-Sorbitol in the cytoplasm. D-sorbitol reductase (EC 1.1.1.19, 1.1.1.2, 1.1.1.21), encoded by Akr7a2.1 or Akr1a1.1 or Akr1a1.2 or Akr1b1.1.
- NAD+ + D-Sorbitol => D-Fructose + H+ + NADH in the cytoplasm. D-sorbitol dehydrogenase (D-fructose producing) (EC 1.1.1.14, 1.1.1.15), encoded by Sord.1.
- ATP + D-Fructose => ADP + D-Fructose 6-phosphate + H+ in the cytoplasm. hexokinase (D-fructose:ATP) (EC 2.7.1.1, 2.7.1.4), encoded by Hk1.4 or Hk3.1 or Hk1.1 or Hk1.5 or Hk2.1 or Hk1.3 or Flj22761.1 or Hk1.2.

Genes: Pfkfb4.1, Pfkfb1.1, Pfkfb3.1, Pfkfb2.1, Fbp2.1, Fbp1.1, Hk1.1, Hk1.3, Hk1.4, Hk1.2, Hk1.5, Hk3.1, Flj22761.1, Hk2.1, Mpi.1, PGM2, Pmm2.1, Sord.1, Akr7a2.1, Akr1a1.1, Akr1a1.2, Akr1b1.1